Organism: Homo sapiens
Source: Wang, function

Members (8):
- CAPN1, CASP3, CASP6, CASP7, CASP8, CASP9, PRSS1, PSEN1

Category: Protease